Relations between molecules in a Homo sapiens pathway from Biofactoid.
The pairs below are inferred automatically from reactions and complexes. Any citations are for those, not for the pair itself.

- CDC42 interacts with PAK1 [PMID 7744004, 8107774, 9535855, 9705280, 10360579, 10684602 and 25 more].
- PAK1 interacts with RAC1 [PMID 7744004, 8107774, 9535855, 11030651, 11130076, 11134022 and 52 more].

Genes (3): CDC42, PAK1, RAC1

Pathway: Development and Utility of a PAK1-Selective Degrader.